tiliroside
Rattus norvegicus, Comparative Toxicogenomics Database, MeSH C052083

Interactions in context:
- tiliroside inhibits the reaction [APP protein binds to APP protein] (PMID 17323972)
